A KEGG ortholog group

This ortholog is glycosyltransferase.
KEGG ortholog K24673
Symbol: wbyI
EC: 2.4.1.-
